AURKA
Type: protein
Organism: Homo sapiens
Identifier: O14965
Protein name: Aurora kinase A

Curated causal relations that act on it:
BORA (Protein aurora borealis) up-regulates AURKA by binding.
  Evidence (PMID 16890155; Homo sapiens): Both drosophila and human bora can bind to aurora-a and activate the kinase in vitro.

CEP192 (Centrosomal protein of 192 kDa) up-regulates the activity of AURKA by binding.
  Evidence (PMID 26012549; Homo sapiens): These findings demonstrated that Cep192 mediates the AurA-Plk1 interaction and that the formation of the Cep192-AurA-Plk1 complex could be important for activating AurA and Plk1.

INCENP (Inner centromere protein) up-regulates the activity of AURKA by binding.
  Evidence (PMID 16824953; Drosophila melanogaster): INCENP is phosphorylated by Aurora B and activates the kinase in a positive feedback loop

KLHL18 (Kelch-like protein 18) up-regulates the activity of AURKA by binding.
  Evidence (PMID 23213400; Homo sapiens, U2-OS cell): We identify Aurora-A as a KLHL18-interacting partner. Overexpression of KLHL18 and CUL3 promotes Aurora-A ubiquitylation in vivo, and the CUL3-KLHL18-ROC1 ligase ubiquitylates Aurora-A in vitro. Our study reveals that the CUL3-KLHL18 ligase is required for timely entry into mitosis, as well as for the activation of Aurora-A at centrosomes.We also noticed that overexpression of both CUL3 and KLHL18 stimulated mono-ubiquitylation of Aurora-A as well (Fig. 8A,B).

NEDD9 (Enhancer of filamentation 1) up-regulates the activity of AURKA by binding.
  Evidence (PMID 16184168; Homo sapiens): HEF1 interacts with AurA and is required for the activation of AurA kinase. Together, these data suggest a model in which an initial interaction of HEF1 with AurA prior to mitotic entry activates AurA, which then phosphorylates HEF1, promoting dissociation of the two proteins.

Cullin 3-RBX1-Skp1 (complex: RBX1, SKP1, CUL3) up-regulates the activity of AURKA by monoubiquitination.
  Evidence (PMID 23213400; Homo sapiens, U2-OS cell): We identify Aurora-A as a KLHL18-interacting partner. Overexpression of KLHL18 and CUL3 promotes Aurora-A ubiquitylation in vivo, and the CUL3-KLHL18-ROC1 ligase ubiquitylates Aurora-A in vitro. Our study reveals that the CUL3-KLHL18 ligase is required for timely entry into mitosis, as well as for the activation of Aurora-A at centrosomes.

AURKA (Aurora kinase A) up-regulates AURKA by phosphorylation at Thr288 (APSSRRTtLCGTLDY).
  Evidence (PMID 24867643; Homo sapiens): The upstream pak1 kinase can phosphorylate aurora a at t288, autophosphorylation appears to be the essential mode of activation. Our experiments suggest that phosphorylation of t288 is important for regulation of the aurora2 kinase both for its activity and its stability

LIMK1 (LIM domain kinase 1) up-regulates the activity of AURKA by phosphorylation.
  Evidence (PMID 22214762; in vitro): Here, we report a novel functional cooperativity between Aur-A and LIMK1 through mutual phosphorylation. LIMK1 is recruited to the centrosomes during early prophase and then to the spindle poles, where it colocalizes with Aur-A. Aur-A physically associates with LIMK1 and activates it through phosphorylation, which is important for its centrosomal and spindle pole localization. Aur-A also acts as a substrate of LIMK1, and the function of LIMK1 is important for its specific localization and regulation of spindle morphology.

PAK1 (Serine/threonine-protein kinase PAK 1) up-regulates AURKA by phosphorylation at Thr288 (APSSRRTtLCGTLDY).
  Evidence (PMID 24867643; Homo sapiens): The upstream pak1 kinase can phosphorylate aurora a at t288, autophosphorylation appears to be the essential mode of activation. Our experiments suggest that phosphorylation of t288 is important for regulation of the aurora2 kinase both for its activity and its stability

PRKACA (cAMP-dependent protein kinase catalytic subunit alpha) up-regulates the activity of AURKA by phosphorylation at Thr288 (APSSRRTtLCGTLDY).
  Evidence (PMID 11039908; in vitro): Aurora2 is regulated by phosphorylation. phosphorylation occurs on a conserved residue, Threonine 288, within the activation loop of the catalytic domain of the kinase and results in a significant increase in the enzymatic activity. Threonine 288 resides within a consensus motif for the cAMP dependent kinase and can be phosphorylated by PKA in vitro.

SRC (Proto-oncogene tyrosine-protein kinase Src) up-regulates the activity of AURKA by phosphorylation at Thr288 (APSSRRTtLCGTLDY).
  Evidence (PMID 25501815; Homo sapiens): We report here that Src phosphorylates and activates AURA at T288, and AURA also activates focal adhesion kinase (FAK, also known as PTK2), leading to initiation of cell movement.

CDR2 (Cerebellar degeneration-related protein 2) increases the expression of AURKA by transcriptional regulation (indirect).
  Evidence (PMID 20383333): Additionally, cdr2 knockdown lead to a decrease (Table 3) in four other transcripts (AURKA, CENPE, SPC25 and TTK), which are involved in kinetochore and spindle biology

FZR1 (Fizzy-related protein homolog) destabilizes AURKA by binding.
  Evidence (PMID 12023018; Chlorocebus aethiops, COS cell): We previously showed that human Aurora-A is turned over through the anaphase promoting complex/cyclosome (APC/C)–ubiquitin–proteasome pathway. The association of two distinct WD40 repeat proteins known as Cdc20 and Cdh1, respectively, sequentially activates the APC/C. The present study shows that Aurora-A degradation is dependent on hCdh1 in vivo, not on hCdc20, and that Aurora-A is targeted for proteolysis through distinct structural features of the destruction box, the KEN box motifs and its kinase activity.

UBXN2B (UBX domain-containing protein 2B) down-regulates the activity of AURKA by binding.
  Evidence (PMID 23649807; Caenorhabditis elegans): The UBXN-2/p37/p47 adaptors of CDC-48/p97 regulate mitosis by limiting the centrosomal recruitment of Aurora A. We found that UBXN-2 and CDC-48 coimmunoprecipitated with AIR-1 from embryonic extracts

VCP (Transitional endoplasmic reticulum ATPase) down-regulates the activity of AURKA by binding.
  Evidence (PMID 23649807; Caenorhabditis elegans): The UBXN-2/p37/p47 adaptors of CDC-48/p97 regulate mitosis by limiting the centrosomal recruitment of Aurora A. We found that UBXN-2 and CDC-48 coimmunoprecipitated with AIR-1 from embryonic extracts

3-[4-[4-[2-[3-[(dimethylamino)methyl]phenyl]-1H-pyrrolo[2,3-b]pyridin-4-yl]-1-ethyl-3-pyrazolyl]phenyl]-1,1-dimethylurea (chemical) down-regulates the activity of AURKA by chemical inhibition.
  Evidence (PMID 19567821; Homo sapiens): The protein kinases, Aurora A, B, and C have critical roles in the regulation of mitosis and are frequently overexpressed or amplified in human tumors. GSK1070916, is a novel ATP competitive inhibitor that is highly potent and selective for Aurora B/C kinases.

4-(3-chloro-2-fluorophenoxy)-1-[[6-(2-thiazolylamino)-2-pyridinyl]methyl]-1-cyclohexanecarboxylic acid (chemical) down-regulates AURKA by chemical inhibition.
  Evidence (Other; Homo sapiens; Selleck)

4-[[5-amino-1-[(2,6-difluorophenyl)-oxomethyl]-1,2,4-triazol-3-yl]amino]benzenesulfonamide (chemical) down-regulates AURKA by chemical inhibition.
  Evidence (Other; Homo sapiens; Selleck)

4-[[9-chloro-7-(2,6-difluorophenyl)-5H-pyrimido[5,4-d][2]benzazepin-2-yl]amino]benzoic acid (chemical) down-regulates AURKA by chemical inhibition.
  Evidence (Other; Homo sapiens; Selleck)

4-[[9-chloro-7-(2,6-difluorophenyl)-5H-pyrimido[5,4-d][2]benzazepin-2-yl]amino]benzoic acid (chemical) down-regulates the activity of AURKA by chemical inhibition.
  Evidence (PMID 22037378; in vitro): Our data set represents the most detailed comprehensive assessment of the reactivity of known and clinical kinase inhibitors across the kinome published to date.   The data also show that for at least 15 of the 27 kinases that are the primary, intended targets for the compounds tested and that are represented in the assay panel, selective inhibitors, as assessed by both absolute selectivity across the kinome and selectivity relative to the primary target, are among the 72 tested here.

4-[[9-chloro-7-(2-fluoro-6-methoxyphenyl)-5H-pyrimido[5,4-d][2]benzazepin-2-yl]amino]-2-methoxybenzoic acid (chemical) down-regulates AURKA by chemical inhibition.
  Evidence (Other; Homo sapiens; Selleck)

AMG 900 (chemical) down-regulates AURKA by chemical inhibition.
  Evidence (Other; Homo sapiens; Selleck)

AT9283 (chemical) down-regulates AURKA by chemical inhibition.
  Evidence (Other; Homo sapiens; Selleck)

CCT129202 (chemical) down-regulates AURKA by chemical inhibition.
  Evidence (Other; Homo sapiens; Selleck)

CCT137690 (chemical) down-regulates AURKA by chemical inhibition.
  Evidence (Other; Homo sapiens; Selleck)

CYC-116 (chemical) down-regulates AURKA by chemical inhibition.
  Evidence (Other; Homo sapiens; Selleck)

ENMD-2076 (chemical) down-regulates AURKA by chemical inhibition.
  Evidence (Other; Homo sapiens; Selleck)

N-(2-chlorophenyl)-4-[[2-[4-[2-(4-ethyl-1-piperazinyl)-2-oxoethyl]anilino]-5-fluoro-4-pyrimidinyl]amino]benzamide (chemical) down-regulates AURKA by chemical inhibition.
  Evidence (Other; Homo sapiens; Selleck)

N-[4-[[4-(4-methyl-1-piperazinyl)-6-[(5-methyl-1H-pyrazol-3-yl)amino]-2-pyrimidinyl]thio]phenyl]cyclopropanecarboxamide (chemical) down-regulates AURKA by chemical inhibition.
  Evidence (Other; Homo sapiens; Selleck)

N-[4-[[4-(4-methyl-1-piperazinyl)-6-[(5-methyl-1H-pyrazol-3-yl)amino]-2-pyrimidinyl]thio]phenyl]cyclopropanecarboxamide (chemical) down-regulates the activity of AURKA by chemical inhibition.
  Evidence (PMID 22037378; in vitro): Our data set represents the most detailed comprehensive assessment of the reactivity of known and clinical kinase inhibitors across the kinome published to date.   The data also show that for at least 15 of the 27 kinases that are the primary, intended targets for the compounds tested and that are represented in the assay panel, selective inhibitors, as assessed by both absolute selectivity across the kinome and selectivity relative to the primary target, are among the 72 tested here.

N-[5-[(2R)-2-methoxy-1-oxo-2-phenylethyl]-4,6-dihydro-1H-pyrrolo[3,4-c]pyrazol-3-yl]-4-(4-methyl-1-piperazinyl)benzamide (chemical) down-regulates AURKA by chemical inhibition.
  Evidence (Other; Homo sapiens; Selleck)

PF-03814735 (chemical) down-regulates AURKA by chemical inhibition.
  Evidence (Other; Homo sapiens; Selleck)

PHA-680632 (chemical) down-regulates AURKA by chemical inhibition.
  Evidence (Other; Homo sapiens; Selleck)

SNS-314 Mesylate (chemical) down-regulates AURKA by chemical inhibition.
  Evidence (Other; Homo sapiens; Selleck)

ZM447439 (chemical) down-regulates AURKA by chemical inhibition.
  Evidence (Other; Homo sapiens; Selleck)

[4-[2-(1H-indazol-3-yl)ethenyl]phenyl]-(1-piperazinyl)methanone (chemical) down-regulates the activity of AURKA by chemical inhibition.
  Evidence (PMID 22037378; in vitro): Our data set represents the most detailed comprehensive assessment of the reactivity of known and clinical kinase inhibitors across the kinome published to date.   The data also show that for at least 15 of the 27 kinases that are the primary, intended targets for the compounds tested and that are represented in the assay panel, selective inhibitors, as assessed by both absolute selectivity across the kinome and selectivity relative to the primary target, are among the 72 tested here.

anthra[1,9-cd]pyrazol-6(2H)-one (chemical) down-regulates AURKA by chemical inhibition.
  Evidence (PMID 21159646; Homo sapiens): In comparison, in the same assay conditions, the previously reported mps1 inhibitor sp600125 (13) was 10-fold less potent than nms-p715 on mps1 and, in addition, it was highly unspecific, being more active on at least 12 kinases including mitotic kinases.

PP1 (protein family: PPP1CC, PPP1CA, PPP1CB) down-regulates AURKA by dephosphorylation.
  Evidence (PMID 11551964; Homo sapiens): Pp1 is shown to dephosphorylate active stk15 and abolish its activity in vitro.

PPP1CA (Serine/threonine-protein phosphatase PP1-alpha catalytic subunit) down-regulates AURKA by dephosphorylation.
  Evidence (PMID 11551964; Homo sapiens): Pp1 is shown to dephosphorylate active stk15 and abolish its activity in vitro.

GSK3B (Glycogen synthase kinase-3 beta) down-regulates the activity of AURKA by phosphorylation.
  Evidence (PMID 26835416; Homo sapiens): However, phosphorylation of AurA by GSK3B on S283/4 is known to promote autophosphorylation on S342 that is inhibitory to AurA activity, making it likely that GSK3B can govern AurA stability indirectly through conformational effects. In this study, GSK3B was proposed to promote FBXW7 targeting of AurA through priming a phospho-degron located in the kinase domain.

GSK3B (Glycogen synthase kinase-3 beta) destabilizes AURKA by phosphorylation at Ser283 (GWSVHAPsSRRTTLC).
  Evidence (PMID 38442201; Homo sapiens): EEF1A2 bridged the interactions between the SKP1-CUL1-FBXW7 (SCF) ubiquitin ligase complex, the kinase GSK3β, and Aurora-A, thereby facilitating the phosphorylation of Aurora-A in a degron site that was recognized by FBXW7.

APC-c (complex: CDC27, CDC16, CDC26, ANAPC13, ANAPC1, ANAPC11, CDC23, ANAPC7, ANAPC5, ANAPC4, ANAPC2, ANAPC10) destabilizes AURKA by polyubiquitination.
  Evidence (PMID 12023018; Chlorocebus aethiops, COS cell): We previously showed that human Aurora-A is turned over through the anaphase promoting complex/cyclosome (APC/C)–ubiquitin–proteasome pathway. The association of two distinct WD40 repeat proteins known as Cdc20 and Cdh1, respectively, sequentially activates the APC/C. The present study shows that Aurora-A degradation is dependent on hCdh1 in vivo, not on hCdc20, and that Aurora-A is targeted for proteolysis through distinct structural features of the destruction box, the KEN box motifs and its kinase activity.

CHFR (E3 ubiquitin-protein ligase CHFR) destabilizes AURKA by polyubiquitination.
  Evidence (PMID 17442268; Homo sapiens): Chfr, a mitotic stress checkpoint, plays an important role in cell cycle progression, tumor suppression and the processes that require the E3 ubiquitin ligase activity mediated by the RING finger domain. Chfr stimulates the formation of polyubiquitin chains by ub-conjugating enzymes, and induces the proteasome-dependent degradation of a number of cellular proteins including Plk1 and Aurora A.